Gramine (cpd05219) in ModelSEED biochemistry

formula C11H15N2, charge 1, mass 175.0; SMILES C[NH+](C)Cc1c[nH]c2ccccc12; InChIKey OCDGBSUVYYVKQZ-UHFFFAOYSA-O

Synonyms: (1H-indol-3-yl)-N,N-dimethylmethanaminium; (1H-indol-3-ylmethyl)dimethylamine

KEGG C08304; MetaCyc CPD-8915; ChEBI 136516

Formed in:
- S-Adenosyl-L-methionine + MAMI => S-Adenosyl-homocysteine + H+ + Gramine (rxn25072, EC 2.1.1.-)
- 2 S-Adenosyl-L-methionine + 3-aminomethylindole <=> 2 S-Adenosyl-homocysteine + 2 H+ + Gramine (rxn46537, EC 2.1.1.340)